Type: protein
Organism: Homo sapiens

Targets:
[this protein] up-regulates IL2RG by binding. PMID 11418623
[this protein] up-regulates IL9R by binding. PMID 10642536

Regulator: IL9
Identifier: P15248
Protein name: Interleukin-9